MNXR167856: reaction in the MetaNetX namespace

Reaction: 1-hexadecanoylglycerone 3-phosphate (MNXM1061) + tetradecan-1-ol (MNXM33011) = hexadecanoate (MNXM108) + 1-O-tetradecylglycerone 3-phosphate (MNXM146853) + H(+) (MNXM1)
Mass and charge balanced.

The same reaction in each source database:
- Rhea 40687: tetradecan-1-ol + 1-hexadecanoylglycerone 3-phosphate = 1-O-tetradecylglycerone 3-phosphate + hexadecanoate + H(+)
